# TUBA1C (tubulin alpha 1c)

Organism: Homo sapiens
Source: PhosphoSitePlus regulatory sites

Modified sites with a known effect (2):
- K40 acetylation: DGQMPSDkTIGGGDD | domain Tubulin | process: cytoskeletal reorganization | PMID 23071314
- S165 phosphorylation: SVDYGKKsKLEFSIY | domain Tubulin | function: activity, induced; intracellular localization; protein conformation | process: cell motility, induced; cell motility, altered; cytoskeletal reorganization | PMID 19406749; 24574051; 35799350

Protein type: Cytoskeletal; Motility/polarity/chemotaxis
UniProt: Q9BQE3
